DPB3 (SGD:S000000482)
GO-CAM causal activity model. Organism: Saccharomyces cerevisiae S288C.

Annotated activities:
- DPB3 acts in error-prone translesion synthesis [PMID 19776424]
- DPB3 acts in DNA-templated DNA replication [PMID 16369485]
- DPB3 acts in leading strand elongation [PMID 21124948]
Other statements:
- DPB3 (contributes to DNA polymerase processivity factor activity) [PMID 16369485]
- DPB3 (contributes to double-stranded DNA binding) [PMID 16916794]
- DPB3 (contributes to single-stranded DNA 3'-5' DNA exonuclease activity) [PMID 21124948]
- DPB3 (contributes to single-stranded DNA binding) [PMID 14622139]
- DPB3 (part of epsilon DNA polymerase complex) [PMID 12571237]